Curated chemical-gene interactions, Comparative Toxicogenomics Database
Organism: Mus musculus

Interactions in context:
- IDH2 protein mutant form results in increased abundance of the compound (PMID 27469509)
- Triazines inhibits the reaction [IDH2 protein mutant form results in increased abundance of the compound] (PMID 27469509)

Effects on cell and tissue processes:
- [furan affects xenobiotic metabolic process] which results in decreased abundance of the compound, in Liver (PMID 32251705)
- rhodioloside inhibits the reaction [[furan affects xenobiotic metabolic process] which results in decreased abundance of the compound], in Liver (PMID 32251705)

Compound: 2'-deoxyguanosine 5'-phosphate (MeSH C007257)
